Text mining of the figure suggests these Homo sapiens genes: GSK3A, WDR41, CTNNB1

Caption: The proposed model of WDR41‐mediated cellular processes in TNBC cells. In the tumour microenvironment, high methylation across the WDR41 promoter region mediates the down‐regulation of WDR41, resulting in an excessive activation of the AKT/GSK‐3β signalling pathway and subsequent activation of the nuclear β‐catenin, leading to promotion of tumour progression in TNBC. TNBC, triple‐negative breast cancer; WDR41, WD‐repeat protein 41
Paper: Aberrant methylation of WD‐repeat protein 41 contributes to tumour progression in triple‐negative breast cancer. Han Wang, et al. J Cell Mol Med. 2020 Jun;24(12):6869-6882. PMC7299681, F7
Pathway figure: Proposed model of WDR41‐mediated cellular processes in TNBC cells
